oleanolate biosynthesis

Organisms with evidence: Kalanchoe daigremontiana, Solanum lycopersicum, Bruguiera gymnorhiza, Rhizophora stylosa, Panax ginseng, Avena strigosa, Kandelia candel, Gentiana straminea, Medicago truncatula, Arabidopsis thaliana, Glycyrrhiza glabra, Catharanthus roseus, Vitis vinifera
Source: MetaCyc

Identifier: PWY-7069
Pathway class: Triterpenoid Biosynthesis
Linked pathways: β-amyrin -> soybean saponin I biosynthesis
Expected taxonomic range: Spermatophyta
Expected taxonomic range: Spermatophyta

Steps:
1. (3S)-2,3-epoxy-2,3-dihydrosqualene => β-amyrin (EC 5.4.99.39; RXN-7570)
   enzyme: β-amyrin synthase [Kalanchoe daigremontiana], encoded by TAS (E2IUA6), FRS (E2IUA8), GLS (E2IUA7)
   enzyme: β-amyrin synthase [Solanum lycopersicum], encoded by TTS1 (E7DN63), TTS2 (E7DN64)
   enzyme: β-amyrin synthase, gene not recorded
   enzyme: β-amyrin synthase [Bruguiera gymnorhiza], encoded by BgbAS (A8CDT2)
   enzyme: β-amyrin synthase [Rhizophora stylosa], encoded by RsM2 (A8C981), RsM1 (A8C980)
   enzyme: β-amyrin synthase [Panax ginseng], encoded by OSCPNY1 (O82140)
   enzyme: β-amyrin synthase [Avena strigosa], encoded by SAD1 (Q93WU1)
   enzyme: β-amyrin synthase [Kandelia candel], encoded by KcMS (Q05K37)
   enzyme: β-amyrin synthase [Gentiana straminea], encoded by AS1 (C1K2M2)
   enzyme: β-amyrin synthase [Medicago truncatula], encoded by bas1 (Q8GSL7)
   enzyme: beta-amyrin synthase [Arabidopsis thaliana], encoded by LUP1, LUP2
   enzyme: beta-amyrin synthase [Glycyrrhiza glabra], encoded by bAS1
   enzyme: beta-amyrin synthase [Catharanthus roseus], encoded by AS (I1Z9G0)
2. β-amyrin + a reduced [NADPH-hemoprotein reductase] + oxygen => erythrodiol + an oxidized [NADPH-hemoprotein reductase] + H2O (RXN-13503)
   enzyme: β-amyrin 28-monooxygenase [Vitis vinifera], encoded by CYP716A17 (VITISV_041935)
3. erythrodiol + a reduced [NADPH-hemoprotein reductase] + oxygen => oleanolic aldehyde + an oxidized [NADPH-hemoprotein reductase] + 2 H2O (RXN-13504)
   enzyme: erythrodiol dehydrogenase [Vitis vinifera], encoded by CYP716A17 (VITISV_041935)
4. oleanolic aldehyde + a reduced [NADPH-hemoprotein reductase] + oxygen => oleanolate + an oxidized [NADPH-hemoprotein reductase] + H2O + H+ (RXN-13505)
   enzyme: oleanolic aldehyde 28-monooxygenase [Vitis vinifera], encoded by CYP716A17 (VITISV_041935)

Genes (18): TAS, TTS1, BgbAS, RsM2, OSCPNY1, FRS, SAD1, KcMS, GLS, AS1, bas1, TTS2, RsM1, LUP1, LUP2, bAS1, AS, CYP716A17
